MNXR165235: reaction in the MetaNetX namespace

Reaction: a [phospholipid] cis-olefinic fatty acid (MNXM743995) = a [phospholipid] trans-olefinic fatty acid (MNXM743996)
Not balanced or not checked.
EC numbers: 5.2.1.M1

The same reaction in each source database:
- MetaCyc RXN-21041: a [phospholipid] cis-olefinic fatty acid => a [phospholipid] trans-olefinic fatty acid
